MNXR113069: 9,15,9'-tricis-zeta-carotene cis-trans-isomerase

Reaction: 9,9',15-tri-cis-zeta-carotene = 9,9'-di-cis-zeta-carotene
Mass and charge balanced.
Compounds:
- 9,9',15-tri-cis-zeta-carotene (MNXM1716; chebi:48717), C40H60, charge 0, SMILES CC(C)=CCC/C(C)=C/CC/C(C)=C\C=C\C(C)=C\C=C/C=C(C)/C=C/C=C(/C)CC/C=C(\C)CCC=C(C)C
- 9,9'-di-cis-zeta-carotene (MNXM2796; chebi:48716), C40H60, charge 0, SMILES CC(C)=CCC/C(C)=C/CC/C(C)=C\C=C\C(C)=C\C=C\C=C(C)\C=C\C=C(\C)CC/C=C(\C)CCC=C(C)C
EC numbers: 5.2.1.12 (zeta-carotene isomerase)

The same reaction in each source database:
- KEGG R09655 (9,15,9'-tricis-zeta-carotene cis-trans-isomerase): 9,15,9'-tricis-zeta-Carotene <=> 9,9'-dicis-zeta-Carotene
- MetaCyc RXN-11354: 9,15,9'-tri-cis-zeta-carotene <=> 9,9'-di-cis-zeta-carotene
- Rhea 30967: 9,9',15-tri-cis-zeta-carotene = 9,9'-di-cis-zeta-carotene
- ModelSEED rxn16498 (9,15,9'-tricis-zeta-carotene cis-trans-isomerase; 15-cis-zeta-carotene isomerase; R09655; Z-ISO; zeta-carotene isomerase): 9,15,9'-tricis-zeta-Carotene = 9,9'-Di-cis-zeta-carotene
- ModelSEED rxn21665 (9,15,9'-tricis-zeta-carotene cis-trans-isomerase; 15-cis-zeta-carotene isomerase; RXN-11354.d; Z-ISO; zeta-carotene isomerase): 9,15,9'-tricis-zeta-Carotene = 9,9'-Di-cis-zeta-carotene
